MNXR117002: reaction in the MetaNetX namespace

Reaction: 1,3,7-trimethylurate + an alkane = theacrine + a demethylated methyl acceptor
Not balanced or not checked.
Compounds:
- 1,3,7-trimethylurate (MNXM1368925; chebi:691622), C8H10N4O3, charge 0, SMILES CN1C(=O)C2=C(NC(=O)N2C)N(C)C1=O
- an alkane (MNXM730253; chebi:18310), CH3*, charge 0, SMILES [*]C
- theacrine (MNXM9536; chebi:139388), C9H12N4O3, charge 0, SMILES CN1C(=O)C2=C(N(C)C1=O)N(C)C(=O)N2C
- a demethylated methyl acceptor (MNXM96057; metacycM:Demethylated-methyl-acceptors), H4*, charge 0, SMILES [H][*]([H])([H])[H]

The same reaction in each source database:
- MetaCyc RXN-11549: 1,3,7-trimethylurate + a methylated methyl acceptor => 1,3,7,9-tetramethylurate + a demethylated methyl acceptor
